A KEGG ortholog group

Pathways:
Cytokine-cytokine receptor interaction (map04060)
JAK-STAT signaling pathway (map04630)
Pathways in cancer (map05200)

Functional classification:
KEGG Orthology (KO) > Brite Hierarchies > Protein families: signaling and cellular processes > Cytokine receptors
KEGG Orthology (KO) > Brite Hierarchies > Protein families: signaling and cellular processes > CD molecules
Cytokine receptors > Interleukin receptor families > IL3 receptor family
CD molecules > Proteins

The ortholog described above: interleukin 13 receptor alpha-1
KEGG ortholog K05076
Symbol: IL13RA1, CD213A1

Genes in model organisms:
Homo sapiens (human): IL13RA1
Mus musculus (house mouse): Il13ra1
Rattus norvegicus (rat): Il13ra1-ps1, Il13ra1
Danio rerio (zebrafish): il13ra1

References:
Gauchat JF et al. A novel 4-kb interleukin-13 receptor alpha mRNA expressed in human B, T, and endothelial cells encoding an alternate type-II interleukin-4/interleukin-13 receptor. Eur J Immunol 27:971-8 (1997) PMID:9130652
Arima K et al. Characterization of the interaction between interleukin-13 and interleukin-13 receptors. J Biol Chem 280:24915-22 (2005) doi:10.1074/jbc.M502571200
